Ortholog: tRNA 5-carboxymethoxyuridine methyltransferase
KEGG ortholog K06219
Symbol: smtA, cmoM
EC: 2.1.1.-

Genes in model organisms:
- Escherichia coli K-12 MG1655: cmoM
- Pseudomonas aeruginosa PAO1: PA4790
